Reaction class: C1y-C8x:O1a-*:C1y+C2y-C8x+C8y; C1y-C8x:O1a-*:C1y+C2y-C8x+C8y
KEGG reaction class RC00267 (atom-type changes at the reaction centre, the different atoms and the matched atoms)

Substrate-product pairs:
  1,2,3,4-Tetrachlorobenzene / cis-Chlorobenzene dihydrodiol
  1,1-Dichloro-2,2-bis(4-chlorophenyl)ethylene / cis-3-[2,2-Dichloro-1-(4-chlorophenyl)vinyl]-6-chlorocyclohexa-3,5-diene-1,2-diol
  p-Cumate / cis-2,3-Dihydroxy-2,3-dihydro-p-cumate
  1,2,4-Trichlorobenzene / 3,4,6-Trichloro-cis-1,2-dihydroxycyclohexa-3,5-diene
  2,4-Dichlorotoluene / 4,6-Dichloro-3-methyl-cis-1,2-dihydroxycyclohexa-3,5-diene
  DDT / cis-2,3-Dihydrodiol 1,1,1-trichloro-2,2-bis(4'-chlorophenyl)ethane
  1,4-Dichlorobenzene / 3,6-Dichloro-cis-1,2-dihydroxycyclohexa-3,5-diene

Reactions:
  1,2,3,4-Tetrachlorobenzene + Oxygen + NADPH + H+ <=> cis-Chlorobenzene dihydrodiol + NADP+ (R09131)
  1,1-Dichloro-2,2-bis(4-chlorophenyl)ethylene + NADH + H+ + Oxygen <=> cis-3-[2,2-Dichloro-1-(4-chlorophenyl)vinyl]-6-chlorocyclohexa-3,5-diene-1,2-diol + NAD+ (R05475)
  p-Cumate + Oxygen + NADH + H+ <=> cis-2,3-Dihydroxy-2,3-dihydro-p-cumate + NAD+ (R05247)
  1,2,4-Trichlorobenzene + NADH + H+ + Oxygen <=> 3,4,6-Trichloro-cis-1,2-dihydroxycyclohexa-3,5-diene + NAD+ (R06831)
  1,2,3,4-Tetrachlorobenzene + Oxygen + NADH + H+ <=> cis-Chlorobenzene dihydrodiol + NAD+ (R09130)
  2,4-Dichlorotoluene + NADH + Oxygen + H+ <=> 4,6-Dichloro-3-methyl-cis-1,2-dihydroxycyclohexa-3,5-diene + NAD+ (R09201)
  DDT + Oxygen <=> cis-2,3-Dihydrodiol 1,1,1-trichloro-2,2-bis(4'-chlorophenyl)ethane (R05492)
  DDT + Reduced acceptor + Oxygen <=> cis-2,3-Dihydrodiol 1,1,1-trichloro-2,2-bis(4'-chlorophenyl)ethane + Acceptor (R05260)
  1,4-Dichlorobenzene + Oxygen + NADH + H+ <=> 3,6-Dichloro-cis-1,2-dihydroxycyclohexa-3,5-diene + NAD+ (R05429)

Pathways:
  Chlorocyclohexane and chlorobenzene degradation (rn00361)
  Dioxin degradation (rn00621)
  Xylene degradation (rn00622)
  Toluene degradation (rn00623)
  Metabolic pathways (rn01100)
  Microbial metabolism in diverse environments (rn01120)
  Degradation of aromatic compounds (rn01220)

Orthologs:
  benzene/toluene/chlorobenzene dioxygenase subunit alpha [EC:1.14.12.3 1.14.12.11 1.14.12.26] (K03268)
  biphenyl 2,3-dioxygenase subunit alpha [EC:1.14.12.18] (K08689)
  p-cumate 2,3-dioxygenase subunit alpha [EC:1.14.12.25] (K10619)
  biphenyl 2,3-dioxygenase subunit beta [EC:1.14.12.18] (K15750)
  benzene/toluene/chlorobenzene dioxygenase subunit beta [EC:1.14.12.3 1.14.12.11 1.14.12.26] (K16268)
  p-cumate 2,3-dioxygenase subunit beta [EC:1.14.12.25] (K16303)
  p-cumate 2,3-dioxygenase ferredoxin component (K16304)
  biphenyl 2,3-dioxygenase ferredoxin component (K18087)
  biphenyl 2,3-dioxygenase ferredoxin reductase component [EC:1.18.1.3] (K18088)
  benzene/toluene/chlorobenzene dioxygenase ferredoxin component (K18089)
  benzene/toluene/chlorobenzene dioxygenase ferredoxin reductase component [EC:1.18.1.3 1.18.1.-] (K18090)
  p-cumate 2,3-dioxygenase ferredoxin reductase component [EC:1.18.1.3] (K18227)
